Operon: Methionine Biosynthesis Inactivation (SMP0002247, PW002315)

Organism: Escherichia coli
Category: Protein

Summary:
The methionine biosynthesis operon is a bicistronic operon consisting of metB and metL genes. This operon's transcription is activated by PhoP-Phosphorylated DNA-binding transcriptional dual regulator binding to a -20 bp site from the promoter. It is repressed by a MetJ-S-adenosylmethionine DNA-binding transcriptional repressor binding to either: -30.5, -38.5, -40.5, -46.5,-48.5 or -56.5

Reactions:
1. 2 Met repressor (metJ) + 2 S-Adenosylmethionine => MetJ-S-adenosylmethionine DNA-binding transcriptional repressor (metJ)

Proteins:
Met repressor (metJ, P0A8U6)

Metabolites:
S-Adenosylmethionine